Sec23b (MGI:MGI:1350925)
Organism: Mus musculus
Type: Gene Ontology causal activity model

Annotated activities:
- Sec23b has protein binding [physical interaction: PMID 19966784]
Other statements:
- Sec23b (located in endomembrane system) [sequence orthology: GO_REF:0000008]
- Sec23b (located in perinuclear region of cytoplasm) [direct assay: PMID 15642376]